The Neurotransmitter:Sodium Symporter (NSS) Family (TC 2.A.22)
============================================================

Transporter Classification Database family. Class 2: Electrochemical Potential-driven Transporters; subclass 2.A: Porters (uniporters, symporters, antiporters). Superfamily: APC Superfamily.

Members of the NSS family (SLC59) catalyze uptake of a variety of neurotransmitters, amino acids, osmolytes and related nitrogenous substances by a solute:Na+ symport mechanism (Rudnick et al. 2013). Sometimes Cl- is cotransported, and some exhibit a K+ dependency. The human dopamine transporter probably co-transports the positively charged or zwitterionic dopamine species with 2Na+ and 1Cl-. The human betaine/GABA transporter cotransports 3Na+ and 1 or 2Cl- with one molecule of betaine or GABA. Two different glycine transporters, GlyT1 (TC #2.A.22.2.2) and GlyT2 (TC #2.A.22.2.6), cotransport glycine with 2Na+ and 3Na+, respectively as well as 1Cl-. Most characterized members are from animals, but bacterial and archaeal homologues have been sequenced, and one bacterial homologue, TnaT of Symbiobacterium thermophilum, TC #2.A.22.5.2, has been shown to be a Na+-dependent tryptophan uptake permease with high affinity (145 nM) (Androutsellis-Theotokis et al., 2003) while a second is a tyrosine-specific Na+ symporter. Eukaryotic NSS proteins are generally of 600-800 amino acyl residues in length and possess 12 putative transmembrane helical spanners, but about 70% of prokaryotic homologues have 11 TMSs (Quick et al., 2006). Several NSS family members have been characterized from marine invertebrates (Kinjo et al. 2013). Paudel et al. 2021 determined the effect of 24 different synthetic 4-benzylpiperidine carboxamides on the reuptake of serotonin, norepinephrine, and dopamine (DA). They identified (1) critical structural features contributing to the selectivity of a molecule for each of the monoamine transporters, (2) critical residues on the compounds that bound to the transporters, and (3) the functional role of a DA reuptake inhibitor in regulating D2R function. 1, 5-disubstituted tetrazoles are also monoamine neurotransmitter reuptake inhibitors (Paudel et al. 2021). SLC6 transporters are pharmacological targets in the treatment of depression, and the molecular mechanisms and therapeutic strategieshave been summarized (Wang et al. 2025).

Neurotransmitter: sodium symporters (NSS) have a critical role in regulating neurotransmission and are targets for psychostimulants, anti-depressants and other drugs. In eukaryotic NSS, chloride is transported together with the neurotransmitter. However, transport by the bacterial homologues LeuT, Tyt1 and TnaT is chloride independent. The crystal structure of LeuT reveals an occluded binding pocket containing leucine and two sodium ions. Zomot et al, (2007) found that introduction of a negatively charged amino acid at or near one of the two putative sodium-binding sites of the GABA (γ-aminobutyric acid) transporter GAT-1 from rat brain (also called SLC6A1) renders both net flux and exchange of GABA largely chloride independent. In contrast to wild-type GAT-1, a marked stimulation of the rate of net flux (but not of exchange) was observed when the internal pH was lowered. Equivalent mutations introduced in the mouse GABA transporter GAT4 (SLC6A11) and the human dopamine transporter DAT (SLC6A3) similarly resulted in chloride-independent transport. The reciprocal mutations in LeuT and Tyt1 rendered substrate binding and/or uptake by these bacterial NSS chloride dependent. Their data indicated that the negative charge, provided either by chloride or by the transporter itself, is required during binding and translocation of the neurotransmitter, probably to counterbalance the charge of the co-transported sodium ions.

Evidence supports the conclusion that some members of the NSS family are dimers while others are monomers, and still others can be oligomeric depending on their localization. Thus, the glycine transporter is monomeric in the plasma membrane but oligomeric when intracellular. Both the serotonin and dopamine transporters may be dimeric. In the latter case, the extracellular end of TMS6 may be at a symmetrical dimer interface (Hastrup et al., 2001). In mammals, several isoforms of these transporters (e.g., DAT and NET) can be generated by tissue-specific alternative splicing (Sogawa et al. 2010). Shared dynamics of LeuT superfamily members and allosteric differentiation by structural irregularities and multimerization have been analyzed and reviewed (Ponzoni et al. 2018). A conserved intramolecular ion-pair plays a critical but divergent role in regulation of dimerization and transport function among the monoamine transporters (SERT, DAT, and NAT (Chen et al. 2024). Structural bioinformatic studies of serotonin, dopamine and norepinephrine transporters has revealed the basis for their natural mutations (Karagöl et al. 2024).

Tavoulari et al. (2011) described conversion of the Cl- -independent prokaryotic tryptophan transporter TnaT (2.A.22.4.1) to a fully functional Cl- -dependent form by a single point mutation, D268S. Mutations in TnaT-D268S, in wild type TnaT and in a serotonin transporter (SERT; 2.A.22.1.1) provided direct evidence for the involvement of each of the proposed residues in Cl- coordination. In both SERT and TnaT-D268S, Cl- and Na+ mutually increase each other's potency, consistent with am electrostatic interaction through adjacent binding sites. Rigid bodies and relative movements of TMSs occur during distinct steps of the transport cycle (Licht et al. 2024). In all transporters with the LeuT fold, the bundle (first two TMSs of each repeat) rotates relative to the hash (third and fourth TMSs). Motions of the arms (fifth TMS) to close or open the intracellular and outer vestibules are common, as is a TMS1a swing, with notable variations in the opening-closing motions of the outer vestibule. These analyses suggest that LeuT-fold transporters layer distinct motions on a common bundle-hash rock and demonstrate that systematic analyses can provide new insights into large structural datasets (Licht et al. 2024).

Several members of the NSS family have been shown to exhibit channel-like properties under certain experimental conditions. Thus, sizable unitary ionic currents have been reported for membrane patches containing either the γ-aminobutyrate, norepinephrine or serotonin transporter. In the presence of Zn2+ (10 μM), the dopamine transporter (DAT) catalyzes uncoupled Cl- conductance (Meinild et al., 2004). Channel-like currents have also been measured for mammalian Na+/H+/K+-coupled glutamate transporters of the DAACS family (TC #2.A.23). Evidence shows that these channels can accommodate neurotransmitters as well as inorganic ions. One of these, CAATCH1 (TC #2.A.22.2.4) can function as an amino acid-gated cation (K+ and Na+) channel (Quick and Stevens, 2001). Different amino acids (pro, thr, met) differentially affect the state probability of the channel. These observations suggest that, as has been demonstrated for carriers of a few other families, neurotransmitter transporters can be induced to function as voltage-gated channels.

The GABA transporter, GAT-1 (TC #2.A.23.3.2), can catalyze channel-like fluxes of Li+ and K+. Mutations in TMS1 can lock the permease in the 'cation leak' mode (Kanner, 2003). The leak in the G63C (but not the G63S) mutant could be blocked by addition of membrane impermeable sulfhydryl reagents, suggesting that this position is accessible from the external aqueous medium. Thus, TMS1 contains determinants of both Na+-coupled GABA transport and the cation leak.

Cocaine and related drugs act by inhibiting clearance of released monoamine neurotransmitters from the synaptic cleft. Cocaine inhibits uptake of serotonin via SERT, dopamine via DAT, and norepinephrine via NET. Cocaine binds with high affinity to all three transporters, exhibiting competitive inhibition with the monoamine substrates, probably by binding to the active sites (Rasmussen et al., 2001). Dual inhibition of serotonin and norepinephrine transporters (hSERT and hNET) (serotonin-norepinephrine reuptake inhibitors, SNRIs) gives greatly improved efficacy and tolerability for treating major depressive disorder (MDD) compared with selective reuptake inhibitors (Xue et al. 2018).

The differential expression patterns and physiological roles of the glycine transporter subtypes have been exploited in the development of novel transport inhibitors to treat schizophrenia (GLYT1 inhibitors). GLYT1 transports glycine and also the N-methyl derivative of glycine, sarcosine, whereas GLYT2 only transports glycine. Glycine is an inhibitory neurotransmitter in the spinal cord and brain stem, where it acts on strychnine-sensitive glycine receptors, and is also an excitatory neurotransmitter throughout the brain and spinal cord, where it acts as a coagonist with L-glutamate on the N-methyl-D-aspartate subtypes of glutamate receptors. Glycine transporters regulate glycine concentrations within both inhibitory and excitatory synapses. The GLYT1 subtypes of glycine transporters are expressed in glial cells surrounding both excitatory and inhibitory synapses, whereas the GLYT2 subtypes of glycine transporters are expressed in presynaptic inhibitory glycinergic neurons (Vandenberg et al. 2007).

There are two Na+/Cl- -dependent glycine transporters, GLYT1 and GLYT2, which control extracellular glycine concentrations, and these transporters show differences in substrate selectivity and blocker sensitivity. Differences in substrate selectivity can be attributed to a single difference of a glycine residue in transmembrane domain 6 of GLYT1 for a serine residue at the corresponding position of GLYT2 (Vandenberg et al., 2007).

The crystal structure of a bacterial member of the NSS family has been determined complexed to leucine and 2 Na+ (Yamashita et al., 2005). The protein core consists of the first ten of the 12 TMSs with segments 1-5 and 6-10 exhibiting a pseudo-2-fold axis in the plane of the membrane. Leucine and the sodium ions are bound within the protein core, halfway across the membrane bilayer, in an occluded site devoid of water. The leucine and ion binding sites are defined by partially unwound transmembrane helices, with main-chain atoms and helix dipoles having key roles in substrate and ion binding. The binding pocket of LeuT contains two metal binding sites (Caplan et al., 2008). The first ion in site NA1 is directly coupled to the bound substrte (Leu) with the second ion in the neighboring site (NA2) only approximately 7 A away. Double ion occupancy of the binding pocket is required to ensure substrate coupling to Na+ (but not to Li+ or K+ cations). The presence of the ion in site NA2 is required for structural stability of the binding pocket as well as amplified selectivity for Na+ in the case of double ion occupancy (Caplan et al., 2008).

Substrate binding from the extracellular side of LeuT facilitates intracellular gate opening and substrate release at the intracellular face of the protein (Zhao et al., 2011). In the presence of alanine, a substrate that is transported ∼10-fold faster than leucine, alanine-induced dynamics are induced in the intracellular gate region of LeuT that directly correlate with transport efficiency. Thus, binding of a second substrate (S2) in the extracellular vestibule appears to act cooperatively with the primary substrate (S1) to control intracellular gating more than 30 Å away.

In the presence of Na+, the leucine-bound state of the invertebrate neutral amino acid transporter, KAAT1 of Manduca sexta (TC#2.A.22.2.5) is supposed to be relatively stable, while in the presence of K+, and at negative potentials, the progression of the leucine-bound form along the cycle is favoured. In this context, serine 308 appears to be important in allowing the change to the inward-facing conformation of the transporter following substrate binding, rather than in determining the binding specificity (Miszner et al., 2007). This lepidopteran neutral amino acid transporter has an unusual cation selectivity, being activated by K+ and Li+ in addition to Na+. Asp338 is essential for KAAT1 activation by K+ and for the coupling of amino acid transport to ion fluxes. Lys102 is likely to interact with Asp338 (Castagna et al., 2007). Asp338 corresponds to Asn286, a residue located in the Na+ binding site in the crystal structure of the NSS transporter LeuT. Lys102, interacting with Asp338, could contribute to the spatial organization of the KAAT1 cation binding site and the permeation pathway.

Transporters of the NSS family, or SLC6 family mediate the reuptake of neurotransmitters such as dopamine, norepinephrine, serotonin, GABA, and glycine. These transporters assume various quaternary arrangements ranging from monomers to complex stoichiometries with multiple subunits (Jayaraman et al. 2020). Dopamine and serotonin transporter oligomerization has been implicated in trafficking of newly formed proteins from the endoplasmic reticulum to the plasma membrane with a pre-fixed assembly. Once at the plasma membrane, oligomers are kept fixed in their quaternary assembly by interaction with phosphoinositides. It has been shown that oligomerization supports the activity of release-type psychostimulants. Single molecule microscopy revealed that the stoichiometry differs between individual members of the SLC6 family (Jayaraman et al. 2020). Moreover, handling of intracellular K+ determines the voltage dependence of plasmalemmal monoamine transporter function. Thus, DAT and NET differ from SERT in intracellular handling of K+. In DAT and NET, substrate uptake is voltage-dependent due to the transient nature of intracellular K+ binding, which precluded K+ antiport. SERT, however, antiports K+ and achieves voltage-independent transport (Bhat et al. 2021).

The generalized transport reaction for the members of this family is: solute (out) + Na+ (out) → solute (in) + Na+ (in)